TGL3, Tgl3p (Saccharomyces cerevisiae S288c)
============================================

Lipid-related gene in the LIPID MAPS Proteome Database (LMP006898). Gene ID 855361. UniProt P40308.

Synonyms: -
Alternate names: Tgl3p
EC Number: 3.1.1.3
Catalytic Activity: Triacylglycerol + H(2)O = diacylglycerol + a carboxylate.
Function: Releases specific fatty acids from neutral lipid triacylglycerols (TAG) thereby supplying fatty acids to a general acylation process. {ECO:0000269 PubMed:10515935, ECO:0000269 PubMed:12682047}.
Similarity: Contains 1 patatin domain. {ECO:0000305}.
Subcellular Location: Lipid droplet. Membrane; Multi-pass membrane protein. Note=Lipid particle.
KEGG pathways: Glycerolipid metabolism; Metabolic pathways
BioCyc pathways: phospholipid remodeling (phosphatidylethanolamine, yeast); triacylglycerol degradation
GO function: lysophosphatidylethanolamine acyltransferase activity (IDA); triglyceride lipase activity (IDA)
GO process: cell budding (IMP); cellular lipid metabolic process (IMP); triglyceride catabolic process (IMP)
GO component: integral component of membrane (IEA); lipid particle (IDA)
Domains: Acyl transferase/acyl hydrolase/lysophospholipase; Patatin/Phospholipase A2-related; Triacylglycerol lipase